Docosanoate (cpd05196) in ModelSEED biochemistry

formula C22H43O2, charge -1, mass 339.0; SMILES CCCCCCCCCCCCCCCCCCCCCC(=O)[O-]; InChIKey UKMSUNONTOPOIO-UHFFFAOYSA-M

Synonyms: Behenic acid; CH3-[CH2]20-COO(-); Docosanoic acid; behenate; behenic acid; docosanoic acid

KEGG C08281; MetaCyc DOCOSANOATE; ChEBI 23858

Formed in:
- H2O + Behenoyl-CoA => CoA + H+ + Docosanoate (rxn11719, EC 3.1.2.-)
- H2O + NADP + docosanal => NADPH + 2 H+ + Docosanoate (rxn36539, EC 1.2.1.5)
- H2O + NAD + docosanal => NADH + 2 H+ + Docosanoate (rxn36540, EC 1.2.1.5)
- H2O + 1-docosanoylglycerol => H+ + Glycerol + Docosanoate (rxn54403)
- H2O + N-docosanoyl-ethanolamine <=> Aminoethanol + Docosanoate (rxn55403)
- H2O + N-docosanoyl-taurine <=> Taurine + Docosanoate (rxn55410)
- H2O [inside] + ATP [inside] + Docosanoate [inside] => ADP [inside] + Phosphate [inside] + H+ [inside] + Docosanoate [outside] (rxn56237)
Consumed in:
- NADPH + O2 + H+ + Docosanoate => H2O + NADP + 22-Hydroxydocosanoate (rxn16292, EC 1.14.-.-)
- 2 NADPH + O2 + Docosanoate => H2O + 2 NADP + 22-Hydroxydocosanoate (rxn22473, EC 1.14.13.-)
- ATP + CoA + Docosanoate <=> PPi + AMP + Behenoyl-CoA (rxn37324, EC 6.2.1.3)
- Docosanoate => 22-Hydroxydocosanoate (rxn37845)
- ATP + Docosanoate + ACP <=> PPi + AMP + Behenoyl-ACPs (rxn42734)
- ATP + H+ + Docosanoate <=> PPi + (behenoyl)adenylate (rxn47753)
- O2 + 2 H+ + Docosanoate + 2 Fe(II)-[cytochrome b5] <=> H2O + 2-hydroxy behenic + 2 Fe(III)-[cytochrome b5] (rxn51071)
- O2 + Docosanoate + reduced [NADPH--hemoprotein reductase] <=> H2O + H+ + 22-Hydroxydocosanoate + oxidized [NADPH--hemoprotein reductase] (rxn51107)
- Glycine + Docosanoate <=> H2O + N-docosanoylglycine (rxn52404)
- ATP [inside] + CoA [inside] + H+ [outside] + Docosanoate [outside] <=> PPi [inside] + AMP [inside] + H+ [inside] + Behenoyl-CoA [inside] (rxn53210)
- ATP + Docosanoate + holo-[(phenol)carboxyphthiodiolenone synthase] <=> PPi + AMP + docosanoyl-[(phenol)carboxyphthiodiolenone synthase] (rxn54621)